4-aminobenzoyl-glutamate (cpd26527) in ModelSEED biochemistry

formula C12H12N2O5, charge -2, mass 266.0; SMILES Nc1ccc(C(=O)NC(CCC(=O)[O-])C(=O)[O-])cc1; InChIKey GADGMZDHLQLZRI-UHFFFAOYSA-L

Synonyms: N-(4-aminobenzoyl)-L-glutamate; N-(4-aminobenzoyl)-L-glutamic acid; N-(para-aminobenzoyl)-L-glutamate; p-aminobenzoyl glutamate; pABA-Glu

MetaCyc CPD0-889

Formed in:
- ATP + L-Glutamate + ABEE <=> PPi + AMP + H+ + 4-aminobenzoyl-glutamate (rxn21191, EC 6.3.-.-)
- H+ [outside] + 4-aminobenzoyl-glutamate [outside] <=> H+ [inside] + 4-aminobenzoyl-glutamate [inside] (rxn29184)
Consumed in:
- H2O + 4-aminobenzoyl-glutamate <=> L-Glutamate + ABEE (rxn26090, EC 3.5.1.-)